MprA regulon
Escherichia coli K-12 MG1655, RegulonDB 14.5

The "E. coli multidrug resistance regulator" , EmrR, negatively regulates the transcription of genes that code for multidrug resistance pumps that extrude structurally unrelated antimicrobial agents from the cell and possibly it also represses a gene that codes for a porin . When EmrR is overexpressed (the emrR gene in multicopy), it is able to repress the marRAB operon, which encodes two transcriptional regulators . EmrR, which is also known as MprA, "microcin production regulation, locus A" , has also been shown to be a repressor of plasmid-encoded genes involved in microcin biosynthesis .

Encoded by: mprA
Also called: MprA; EmrR
Active forms: DNA-binding transcriptional repressor MprA
Inactive forms: MprA-salicylate, MprA-carbonylcyanide m-chlorophenylhydrazone, MprA-2,4-dinitrophenol
Effectors that inactivate it: salicylate, carbonylcyanide m-chlorophenylhydrazone, 2,4-dinitrophenol
Regulator type: transcription factor
Targets: 6 genes (0 activated, 6 repressed, 0 both)
Site symmetry: inverted-repeat
Sequences: binding site in capitals, flanks in lower case

Regulated transcription units and genes:
- emrRAB (promoter mprAp, sigma70): mprA, DNA-binding transcriptional regulator MprA; emrA, multidrug efflux pump membrane fusion protein EmrA; emrB, multidrug efflux pump membrane subunit EmrB
    repressor, site ttatttgtcaCTGTCGTTACTATATCGGCTGaaattaatga at -10.0 from the transcription start; strong evidence (binding of purified proteins). PMID 10991887
- nmpC (promoter nmpCp): nmpC, DLP12 prophage; putative outer membrane porin NmpC
    repressor, site ttataaataaCAGCCGTTAATATAAATTGGCtaatagattt at -161.0 from the transcription start; weak evidence (automated inference based on similarity to consensus sequences). PMID 11321589
- acrAB (promoter acrAp, sigma70): acrA, multidrug efflux pump membrane fusion lipoprotein AcrA; acrB, multidrug efflux pump RND permease AcrB
    repressor, site tttacatacaTTTGTGAATGTATGTACCATAgcacgacgat at -16.0 from the transcription start; weak evidence (automated inference based on similarity to consensus sequences). PMID 11321589
